# Meticillin Drug Metabolism Action Pathway (PW145470)

Organism: Homo sapiens
Category: Drug Action

## Compounds and other labels in the diagram
Meticillin